EPX: innate immunity interactions
Curated in InnateDB. Organism: Homo sapiens.

- PLCG1 interacts with EPX (physical association). peptide array, PMID 17474147